Target: UGT1A9
Organism: Homo sapiens
Identifier: O60656
Protein name: UDP-glucuronosyltransferase 1A9

Regulation collected from pathway and interaction resources:
HNF4A (Hepatocyte nuclear factor 4-alpha) acts on UGT1A9 [SPIKE; PMID 17965524]
HNF1A (Hepatocyte nuclear factor 1-alpha) induces transcription of UGT1A9 [DoRothEA-A, ExTRI, GEREDB, HTRI, HTRIdb, NTNU.Curated, SIGNOR, TRRUST, DoRothEA confidence A; PMID 15044625, 17264800]
CDX2 (Homeobox protein CDX-2) induces transcription of UGT1A9 [ExTRI, NTNU.Curated; PMID 15044625]
HNF4A (Hepatocyte nuclear factor 4-alpha) induces transcription of UGT1A9 [ExTRI, IntAct, TFe, DoRothEA confidence A; PMID 15470081]
PPARA (Peroxisome proliferator-activated receptor alpha) induces transcription of UGT1A9 [GEREDB, TRRUST, DoRothEA confidence D; PMID 12582161]
PPARG (Peroxisome proliferator-activated receptor gamma) induces transcription of UGT1A9 [GEREDB, NTNU.Curated, TRRUST, DoRothEA confidence D; PMID 12582161]
Small molecules without a cited paper, each acts on UGT1A9: 216239, 6450551 [CancerDrugsDB]

Intercellular roles and location: cell surface, intracellular, plasma membrane transmembrane, transmembrane